Mitochondrial Protein Quality Control System (MPQC)
Mitochondrial Protein Quality Control Mechanisms. Pooja Jadiya, et al. Genes (Basel). 2020 May;11(5):563. PMC7290828, F1

Overview of the Mitochondrial Protein Quality Control System (MPQC). Mitochondria maintain their protein-quality control at various steps and protect cells against proteotoxic stress. Most of the mitochondrial proteins are synthesized at ribosomes anchored to OMM or ER surface. Nascent mitochondrial proteins are imported into the mitochondria via the TOM/TIM translocase machinery. At the outer face of the OMM, mitochondria have proteostasis system (mPOS, UPRam, and UPS) to ensure that mitochondria maintain their full protein-import capacity. Mitochondrial protein import is assisted by the matrix localized Hsp70 chaperone. Upon import, chaperones together with proteases, ensure the proper trafficking and processing of nascent proteins. Both the nDNA or mtDNA encoded proteins fold into their native conformation, assisted by mitochondrial Hsp70 and Hsp60 chaperone systems. The targeting sequence is cleaved off by the matrix processing peptidase (MPP), giving rise to the mature protein. Some preproteins undergo additional processing by MIP after the removal of their presequence. Under stress or disease conditions, proteins become damaged or denatured. The damaged proteins can be removed by LON and CLPX/CLPP proteases in the matrix; mAAA and iAAA in IMM; and HTRA2 in IMS. Additionally, cells can transcriptionally upregulate the expression of mitochondrial chaperone and protease genes via a mechanism known as UPRmt to relieve stress and re-establish homeostasis. In a failure of these MPQC mechanisms, cells have an alternative mechanism to remove damaged mitochondria. Dysfunctional mitochondria can be removed through the specific autophagy known as mitophagy, and part of mitochondria can be cleared through the mitochondrial-derived vesicles (MDVs). Mitophagy in mammals could be mediated either by a receptor or the PINK1/PARKIN-mediated pathway. Altogether, these mechanisms preserve mitochondrial quality. ER, endoplasmic reticulum; TOM, translocase of the outer membrane; TIM, translocase of the inner membrane; UPS, ubiquitin-proteasome degradation system; mPOS, mitochondrial precursor over-accumulation stress; UPRam, unfolded protein response activated by mistargeting of proteins; MDV, mitochondria-derived vesicles; PINK1, phosphatase and tensin homolog (PTEN)-induced kinase; PARKIN, E3 ubiquitin-protein ligase parkin; U, Ubiquitin; UPRmt, mitochondrial unfolded protein response; iAAA, inner membrane-embedded AAA protease; mAAA, matrix-embedded AAA protease; MIP, mitochondrial intermediate presequence protease; MPP, matrix processing peptidase; OMA1, overlapping activity with m -AAA protease; HTRA2, High-temperature requirement protein A2; CoQ, Coenzyme Q; LON, Lon protease; CLPX, ATP-dependent Clp protease proteolytic subunit X; CLPP, ATP-dependent Clp protease proteolytic subunit P; Mito-Ribosome, Mitochondrial Ribosome.

Text mining of the figure suggests these Homo sapiens genes: PINK1, HTRA2, MIP, OMA1, CLPX, CLPP
